Pathway figure: Proposed model for the pathway through which WSC induce inflammation in alveolar epithelial cells
Paper: In vitro Cytotoxicity and Mutagenicity of Mainstream Waterpipe smoke and its Functional Consequences on Alveolar Type II Derived Cells. Mayyasa Rammah, et al. Toxicol Lett. ;211(3):220-231. PMC3407546, Figure 8
Possible Mus musculus genes, matched automatically to the figure's text: Wc, Tlr4, Mmp2, Mmp9

Caption: Proposed model for the pathway through which WSC induce inflammation in alveolar epithelial cells. After exposure to WSC, the cells increase their NO production which in turn activates the p53-p21 pathways. The p53-p21 pathway induces cell cycle arrest and thus contributes to the cellular senescence. Senescent cells increase production of matrix proteases and TLR-4 thus causing inflammation.
